Pathway: L-homocysteine biosynthesis
Organism: Chlorobium limicola (strain DSM 245 / NBRC 103803 / 6330)

Class: Amino-acid biosynthesis

Sub-pathway: L-homocysteine from S-adenosyl-L-homocysteine
Step 1 of 1: Adenosylhomocysteinase, gene ahcY (Clim_1642), UniProt B3EDY3, EC 3.13.2.1
  S-adenosyl-L-homocysteine + H2O = L-homocysteine + adenosine [RHEA:21708]
  Cofactors: NAD(+)
  Location: Cytoplasm
  Evidence for the pathway: by sequence model
